Reaction: AH2 (MNXM1102421) + 17alpha-hydroxypregnenolone (MNXM730460) + O2 (MNXM735438) = acetate (MNXM26) + A (MNXM35) + 3beta-hydroxyandrost-5-en-17-one (MNXM731293) + H2O (WATER)
Not balanced or not checked.
Compounds:
- AH2 (MNXM1102421; seedM:cpd11610)
- 17alpha-hydroxypregnenolone (MNXM730460; chebi:28750), C21H32O3, charge 0, SMILES CC(=O)[C@@]1(O)CC[C@H]2[C@@H]3CC=C4C[C@@H](O)CC[C@]4(C)[C@H]3CC[C@@]21C
- O2 (MNXM735438; chebi:15379), O2, charge 0, SMILES O=O
- acetate (MNXM26; chebi:30089), C2H3O2, charge -1, SMILES CC(=O)[O-]
- A (MNXM35; chebi:13193), H4*, charge 0, SMILES [H][*]([H])([H])[H]
- 3beta-hydroxyandrost-5-en-17-one (MNXM731293; chebi:28689), C19H28O2, charge 0, SMILES C[C@]12CC[C@H](O)CC1=CC[C@@H]1[C@@H]2CC[C@]2(C)C(=O)CC[C@@H]12
- H2O (WATER; mnx:WATER), H2O, charge 0, SMILES [H]O[H]

The same reaction in each source database:
- ModelSEED: O2 + 17alpha-Hydroxypregnenolone + AH2 = H2O + Acetate + DHA + A

Names: 17alpha-hydroxypregnenolone,hydrogen-donor:oxygen oxidoreductase (side-chain-cleaving, acetate-formig); 17alpha-hydroxylase/17,20-lyase; R08517
EC numbers: 1.14.99.9 (Transferred entry: 1.14.14.19)
Source identifiers: ModelSEED rxn12160
MetaNetX MNXR136796
